Pathway figure: Pathway for the production of ROS by 3,5-DMAP following exposure of a metabolically competent biological system to 3,5-dimethylaniline
Paper: Intracellular Generation of ROS by 3,5-Dimethylaminophenol: Persistence, Cellular Response, and Impact of Molecular Toxicity. Ming-Wei Chao, et al. Toxicol Sci. 2014 Sep 1;141(1):300-313. PMC4271125, F1

Caption: Pathway for the production of ROS by 3,5-DMAP following exposure of a metabolically competent biological system to 3,5-dimethylaniline. 3,5-DMA: 3,5-dimethylaniline; N-OH-3,5-DMA: N-hydroxyl-3,5-dimethylaniline; 3,5-DMAP: 3,5-dimethylaminophenol; 3,5-DMQI: 3,5-dimethylquinone imine; CYP450: cytochrome P450 enzymes; NAC: N-acetyl cysteine. CYP450s convert 3,5-DMA to N-OH-3,5-DMA and 3,5-DMAP. The N-hydroxylamine undergoes N-O-bond heterolysis, catalyzed by acyl- or sulfo-transferase activity that forms an unstable N-O- ester. The intermediate nitrenium ion formed reacts with a DNA base to produce a mutagenic adduct. The 3,5-DMAP produced by P450-catalyzed hydroxylation of the aniline or by nucleophilic attack of H2O on the appropriate resonance form of the nitrenium ion is oxidized to its quinone imine form. The electrophilic 3,5-DMQI undergoes redox cycling to generate ROS that results in genotoxic and cytotoxic activities. ROS scavengers, NAC, and uric acid are able to attenuate the cycling pathway between 3,5-DMAP and 3,5-DMQI.
